Receptor: Ccrl2
Organism: Mus musculus
Protein name: C-C chemokine receptor-like 2

Ligands in cell-cell communication lists:
- Ccl19 (C-C motif chemokine 19): listed by Baccin 2020, Cain 2020, ConnectomeDB2025, Ding 2016, NicheNet v1, OmniPath ligrecextra; inferred from the human pair; stimulation; Chemokine; secreted ligand; curators' verdict: correct; PMID 20002784, 22633458
- Rarres2 (Retinoic acid receptor responder protein 2): listed by Baccin 2020, Cain 2020, CellTalkDB, ConnectomeDB2025, LIANA mouse consensus, Skelly 2018; ecm ligand; curators' verdict: correct; PMID 18794339, 27716822, 24671882
- Ccl5 (C-C motif chemokine 5): listed by CellTalkDB, ConnectomeDB2025, LIANA mouse consensus; inferred from the human pair; PMID 21056554, 18397265
- A0A0N4SVV4: listed by OmniPath ligrecextra; PMID 14675762, 18794339
- Gm2023: listed by LIANA mouse consensus